EC 3.1.3.5: 5'-nucleotidase (BRENDA) (part 1 of 8)
Reaction: A 5'-ribonucleotide + H2O = a ribonucleoside + phosphate
Class: Hydrolases > Acting on ester bonds > Phosphoric-monoester hydrolases
Synonyms: More, uridine 5'-nucleotidase, 5'-adenylic phosphatase, adenosine 5'-phosphatase, AMP phosphatase, adenosine monophosphatase, 5'-mononucleotidase, AMPase, UMPase, snake venom 5'-nucleotidase, thymidine monophosphate nucleotidase, 5'-AMPase, AMP phosphohydrolase, adenosine 5'-monophosphatase, 5'-AMP nucleotidase, IMP 5'-nucleotidase, PM-AMPase, GA-AMPase, cN-I, c-N-II, e-N, c-N-I, ecto-5'-nucleotidase, 5'-NT, 5'Nase, 5'-nucleotidase, CD73 antigen, eNT, UshA, cN-IA, 5'-nucleotidase I, ecto-5'-NT, 5'-NT-1, 5'-NT-2, 5'-NT-3, 5'-NT-4, cN-II, cytosolic 5'-nucleotidase/phosphotransferase, ecto 5'-NT, IMP-GMP 5'-nucleotidase, ecto 5'-nucleotidase, class C acid phosphatase, hppA gene product, cNII, cNI, eNs, 5'nucleotidase, ecto-5'-NT/CD73, ecto-5'-nucleotidase/CD73, CD73, ecto-nucleotidase, ectonucleotidase, ecto-5'nucleotidase, cytoplasmic 5'-nucleotidase II, AMP-selective 5'-nucleotidase, cytoplasmic 5'-nucleotidase-I (AMP-selective), cytoplasmic 5'-nucleotidase II (IMP-selective or GMP/IMP-selective), high-Km 5'-NT, purine 5'-NT, IMP/GMP selective 5'-NT, e5'-NT, cN-III, cytoplasmic 5'-nucleotidase III, PN-I, P5'N-1, UMPH-1, uridine monophosphate hydrolase-1, ecto-5-nucleotidase, eN, CD73/ecto-5'-nucleotidase, 5'-nucleotidase II, purine 5'-nucleotidase, IMP-GMP specific nucleotidase, high Km 5'-nucleotidase, E-5'-Nu, cytosolic 5'-nucleotidase II, ecto-5-NT, ecto-5' nucleotidase, NT5E, ectonuceotidase, 5'-ectonucleotidase, ectonucleotidase CD73, membrane-bound 5'-nucleotidase, cytosolic 5'-nucleotidase, Pho5, Sdt1, Phm8, Isn1, NMN 5'-nucleotidase, e-5NT, NT5C3A, XF_2089, soluble calcium-activated nucleotidase 1, Cant1, IMP-specific, high Km 5'-nucleotidase, e5'NT, type II cytosolic 5'-nucleotidase, YutF, pyrimidine 5'-nucleotidase, PN-1, 5NT, cNIIIB nucleotidase, 5'-nucleotidase A, 5nA
KEGG pathways: Aminobenzoate degradation; Biosynthesis of secondary metabolites; Glycerolipid metabolism; Microbial metabolism in diverse environments; Nicotinate and nicotinamide metabolism; Purine metabolism; Pyrimidine metabolism
MetaCyc pathways: 1,3-propanediol biosynthesis (engineered); ATP biosynthesis; NAD salvage (plants); NAD salvage pathway III (to nicotinamide riboside); UTP and CTP dephosphorylation I; adenosine nucleotides degradation I; adenosine nucleotides degradation II; guanosine nucleotides degradation I; guanosine nucleotides degradation II; guanosine nucleotides degradation III; inosine 5'-phosphate degradation; polyphosphate metabolism; pyrimidine deoxyribonucleotides biosynthesis from CTP; pyrimidine deoxyribonucleotides de novo biosynthesis I; pyrimidine deoxyribonucleotides de novo biosynthesis III; pyrimidine deoxyribonucleotides de novo biosynthesis IV; tunicamycin biosynthesis
BRENDA pathways: NAD metabolism; degradation of aromatic, nitrogen containing compounds; oxidative phosphorylation; purine metabolism; pyrimidine metabolism

Itami, H.; Sakai, Y.; Shimamoto, T.; Hama, H.; Tsuda, M.; Tsuciya, T. Purification and characterization of membrane-bound 5'-nucleotidase of Vibrio parahaemolyticus (1989), J. Biochem., 105, 785-789.
Organisms: Vibrio parahaemolyticus
Substrates and products: 5'-AMP + H2O -> adenosine + phosphate
Metals and ions: Br- (can substitute for Cl- in activation); Cl- (20 mM optimal for activity); Co2+ (40% as effective as Mg2+); Mg2+ (dependent on); Mn2+ (40% as effective as Mg2+)
Activators (+): azolectin (stimulation)
Inhibitors (-): Ni2+; Zn2+
Specific activity: 1400 µmol/min/mg
Localisation: plasma membrane (the catalytic site is oriented outward)
Subunits: x * 72000, SDS-PAGE
Molecular weight: 72000 Da (x * 72000, SDS-PAGE)
pH optimum: 8
Stability: inactivation by repeated freezing and thawing
Storage: -80°C, purified enzyme, stable for at least 6 months

Ikura, Y.; Horikoshi, K. Manganese-dependent production, and properties, of 5'-nucleotidase by alkalophilic Bacillus No. A-59 (1989), Agric. Biol. Chem., 53, 645-649.
Organisms: Bacillus sp. (in: Bacteria), Bacillus sp. (in: Bacteria) No. A-59
Protein: No. A-59 [Bacillus sp. (in: Bacteria), Bacillus sp. (in: Bacteria) No. A-59]
Substrates and products: 5'-AMP + H2O -> adenosine + phosphate [Bacillus sp. (in: Bacteria), Bacillus sp. (in: Bacteria) No. A-59]; 5'-CMP + H2O -> cytidine + phosphate (23.1% of the activity with 5'-AMP) [Bacillus sp. (in: Bacteria)]; 5'-dAMP + H2O -> deoxyadenosine + phosphate (i.e. 2'-deoxyadenosine 5'-phosphate) [Bacillus sp. (in: Bacteria), Bacillus sp. (in: Bacteria) No. A-59]; 5'-dAMP + H2O -> deoxyadenosine + phosphate (19.7% of the activity with 5'-AMP) [Bacillus sp. (in: Bacteria), Bacillus sp. (in: Bacteria) No. A-59]; 5'-GMP + H2O -> guanosine + phosphate (16.7% of the activity with 5'-AMP) [Bacillus sp. (in: Bacteria), Bacillus sp. (in: Bacteria) No. A-59]; 5'-TMP + H2O -> thymidine + phosphate (7.4% of the activity with 5'-AMP) [Bacillus sp. (in: Bacteria)]; 5'-UMP + H2O -> uridine + phosphate (10.6% of the activity with 5'-AMP) [Bacillus sp. (in: Bacteria), Bacillus sp. (in: Bacteria) No. A-59]; ADP + H2O -> adenosine + diphosphate (9.6% of the activity with 5'-AMP) [Bacillus sp. (in: Bacteria)]; cyclic 3',5'-AMP + H2O -> ? (8.8% of the activity with 5'-AMP) [Bacillus sp. (in: Bacteria)]
Inhibitors (-): B4O72- [Bacillus sp. (in: Bacteria)]; NaAsO2 [Bacillus sp. (in: Bacteria)]
Specific activity: 57.3 µmol/min/mg [Bacillus sp. (in: Bacteria)]
Localisation: periplasm [Bacillus sp. (in: Bacteria)]
Molecular weight: 78000 Da (gel filtration) [Bacillus sp. (in: Bacteria)]
pH optimum: 9-9.5 [Bacillus sp. (in: Bacteria)]
pH stability: 8.5-9.5 [Bacillus sp. (in: Bacteria)]
Thermal stability: 40 °C (15 min, 2% loss of activity) [Bacillus sp. (in: Bacteria)]

Willadsen, P.; Nielsen, J.M.; Riding, G.A. Purification and properties of a novel nucleotide-hydrolysing enzyme (5'-nucleotidase) from Boophilus microplus (1989), Biochem. J., 258, 79-85.
Organisms: Rhipicephalus microplus
Protein: tick
Substrates and products: 5'-AMP + H2O -> adenosine + phosphate; ADP + H2O -> adenosine + diphosphate; ATP + H2O -> adenosine + triphosphate; bis-p-nitrophenylphosphate + H2O -> ?; p-nitrophenyl phenylphosphonate + H2O -> ?
Inhibitors (-): Cl- (weak inhibition); concanavalin A (strong inhibition); EDTA (strong inhibition); PO43- (weak inhibition); SO42- (weak inhibition)
KM: 0.00009 mM for ADP; 0.0001 mM for ATP; 0.0003 mM for 5'-AMP; 0.28 mM for bis-p-nitrophenyl phosphate; 0.87 mM for p-Nitrophenyl phenylphosphonate
Specific activity: 38.8 µmol/min/mg
Localisation: plasma membrane
pH optimum: 6.8-7.4
pH range: 5.8-8.5

Mittal, R.; Das, J.; Sharma, C.B. Purification and characterization of 5'-nucleotidase from the Golgi apparatus of peanut cotyledons (1988), Plant Sci., 55, 93-101.
Organisms: Arachis hypogaea
Protein: peanut
Substrates and products: 5'-AMP + H2O -> adenosine + phosphate (highly specific, no hydrolysis of other nucleotides)
KM: 0.91 mM for 5'-AMP
Specific activity: 167.7 µmol/min/mg
Localisation: Golgi apparatus
Source tissue: cotyledon
Post-translational modification: side-chain modification (38,5% carbohydrate, enzyme of Golgi apparatus)
Subunits: x * 53700, enzyme from Golgi apparatus, SDS-PAGE
Molecular weight: 53700 Da (x * 53700, enzyme from Golgi apparatus, SDS-PAGE)
pH optimum: 5-5.5
pH range: 5-6
Storage: -20°C, purified enzyme inactivated in 24 h, membrane-bound enzyme stable for 2 weeks
Names used: GA-AMPase

Lee, R.S.F.; Ford, H.C. 5'-Nucleotidase of human placental trophoblastic microvilli possesses cobalt-stimulated FAD pyrophosphatase activity (1988), J. Biol. Chem., 263, 14878-14883.
Organisms: Homo sapiens
Substrates and products: 5'-AMP + H2O -> adenosine + phosphate; 5'-IMP + H2O -> inosine + phosphate; FAD + H2O -> ? (microsomal enzyme)
Localisation: lysosome
Source tissue: placenta
Subunits: x * 74000, microsomal enzyme, SDS-PAGE; tetramer (4 * 53000, cytoplasmic enzyme, SDS-PAGE)
Molecular weight: 53000 Da (4 * 53000, cytoplasmic enzyme, SDS-PAGE); 74000 Da (x * 74000, microsomal enzyme, SDS-PAGE); 210000 Da (gel filtration)
pH optimum: 6-8.5 (microsomal enzyme); 6.5 (cytoplasmic enzyme, substrate 5'-IMP)

Spychala, J.; Madrid-Marina, V.; Fox, I.H. High Km soluble 5'-nucleotidase from human placenta. Properties and allosteric regulation by IMP and ATP (1988), J. Biol. Chem., 263, 18759-18765.
Organisms: Homo sapiens
Substrates and products: 5'-dIMP + H2O -> deoxyinosine + phosphate (i.e. 2'-deoxyinosine 5'-phosphate); 5'-dIMP + H2O -> deoxyinosine + phosphate (23% of the activity with 5'-IMP, cytoplasmic enzyme); 5'-GMP + H2O -> guanosine + phosphate (85% of the activity with 5'-IMP, cytoplasmic enzyme); 5'-IMP + H2O -> inosine + phosphate (preferred substrate); 5'-UMP + H2O -> uridine + phosphate (14% of the activity with 5'-IMP, cytoplasmic enzyme); 5'-XMP + H2O -> xanthosine + phosphate (23% of the activity with 5'-IMP, cytoplasmic enzyme)
Activators (+): 2,3-diphosphoglycerate (activation); ATP (activation); dATP (activation)
KM: 0.09 mM for 5'-IMP (presence of 3 mM ATP); 0.13 mM for 5'-IMP (presence of 3 mM ATP plus 4 mM phosphate); 0.33 mM for 5'-IMP; 0.54 mM for 5'-IMP (presence of 4 mM phosphate)
Localisation: cytoplasm
Source tissue: placenta

Zekri, M.; Harb, J.; Bernard, S.; Meflah, K. Purification of bovine liver cytosolic 5'-nucleotidase. Kinetic and structural studies as compared to the membrane isoenzyme (1988), Eur. J. Biochem., 172, 93-99.
Organisms: Bos taurus
Substrates and products: 5'-AMP + H2O -> adenosine + phosphate; 5'-CMP + H2O -> cytidine + phosphate; 5'-GMP + H2O -> guanosine + phosphate; 5'-IMP + H2O -> inosine + phosphate; 5'-UMP + H2O -> uridine + phosphate
Activators (+): ADP (activation of cytosolic enzyme); ATP (activation of cytosolic enzyme)
Inhibitors (-): agglutinin (cytosolic enzyme); concanavalin A (cytosolic enzyme)
KM: 2.56 mM for 5'-UMP (cytosolic enzyme); 2.85 mM for 5'-AMP (cytosolic enzyme); 2.85 mM for 5'-IMP (cytosolic enzyme); 4.05 mM for 5'-CMP (cytosolic enzyme); 4.76 mM for 5'-GMP (cytosolic enzyme)
Localisation: cytoplasm
Source tissue: liver
Subunits: dimer (1 * 65000 + 1 * 57000, liver cytosol, SDS-PAGE)
Molecular weight: 57000 Da (1 * 65000 + 1 * 57000, liver cytosol, SDS-PAGE); 65000 Da (1 * 65000 + 1 * 57000, liver cytosol, SDS-PAGE); 130000 Da (liver cytosol, gel filtration)
pH optimum: 7.5 (cytosolic enzyme has a second optimum at pH 9.5); 9.5 (cytosolic enzyme has a second optimum at pH 7.5)
Purification: liver cytosol

Sakai, Y.; Toda, K.; Mitani, Y.; Tsuda, M.; Shinoda, S.; Tsuchiya, T. Properties of the membrane-bound 5'-nucleotidase and utilization of extracellular ATP in Vibrio parahaemolyticus (1987), J. Gen. Microbiol., 133, 2751-2757.
Organisms: Vibrio parahaemolyticus
Substrates and products: 5'-AMP + H2O -> adenosine + phosphate; 5'-CMP + H2O -> cytidine + phosphate; 5'-GMP + H2O -> guanosine + phosphate; 5'-UMP + H2O -> uridine + phosphate; ADP + 2 H2O -> adenosine + 2 phosphate; ATP + 3 H2O -> adenosine + 3 phosphate
Metals and ions: Cl- (dependent on Cl-)
Inhibitors (-): Zn2+
Specific activity: 1.34 µmol/min/mg (substrate 5'-CMP); 2.2 µmol/min/mg (substrate 5'-GMP); 2.24 µmol/min/mg (substrate 5'-UMP); 3 µmol/min/mg (substrate 5'-AMP); 3.26 µmol/min/mg (substrate 5'-IMP); 3.39 µmol/min/mg (substrate ATP); 3.46 µmol/min/mg (substrate ADP)
Localisation: plasma membrane

Grondal, E.J.M.; Zimmermann, H. Purification, characterization and cellular localization of 5'-nucleotidase from Torpedo electric organ (1987), Biochem. J., 245, 805-810.
Organisms: Torpedo marmorata
Substrates and products: 5'-AMP + H2O -> adenosine + phosphate; 5'-CMP + H2O -> cytidine + phosphate (93% of the activity with 5'-AMP); 5'-dAMP + H2O -> deoxyadenosine + phosphate (i.e. 2'-deoxyadenosine 5'-phosphate); 5'-dAMP + H2O -> deoxyadenosine + phosphate (14% of the activity with 5'-AMP); 5'-GMP + H2O -> guanosine + phosphate (52% of the activity with 5'-AMP); 5'-IMP + H2O -> inosine + phosphate (63% of the activity with 5'-AMP); 5'-UMP + H2O -> uridine + phosphate (80% of the activity with 5'-AMP); ADP + H2O -> adenosine + diphosphate (4.5% of the activity with 5'-AMP)
Metals and ions: Mg2+ (slight activation); Sr2+ (slight activation)
Inhibitors (-): adenosine 5'-(alpha,beta-methylene)diphosphate; concanavalin A; Pb2+
KM: 0.038 mM for 5'-AMP
Specific activity: 31.26 µmol/min/mg
Localisation: plasma membrane
Source tissue: electric organ (enriched in nerve-endings)
Post-translational modification: side-chain modification (glycoprotein)
Subunits: dimer (2 * 62000, SDS-PAGE)
Molecular weight: 62000 Da (2 * 62000, SDS-PAGE); 131000 Da (gel filtration)
Storage: -18°C

Wada, I.; Eto, S.; Himeno, M.; Kato, K. 5'-Nucleotidase in rat liver lysosomes (1987), J. Biochem., 101, 1077-1085.
Organisms: Rattus norvegicus
Substrates and products: 5'-AMP + H2O -> adenosine + phosphate
Localisation: lysosome; plasma membrane (ectoenzyme with the catalytic site facing outward)
Source tissue: liver (membrane-bound)
Subunits: dimer (2 * 72000, dimeric structure in absence of detergents, SDS-PAGE); tetramer (4 * 72000, liver microsomes, tetrameric structure in presence of detergents, SDS-PAGE)
Molecular weight: 72000 Da (2 * 72000, dimeric structure in absence of detergents, SDS-PAGE); 72000 Da (4 * 72000, liver microsomes, tetrameric structure in presence of detergents, SDS-PAGE); 140000 Da (gel filtration in absence of detergent); 260000 Da (liver microsomes, gel filtration in presence of detergents)
pH optimum: 7.5
Thermal stability: 60 °C (unstable at)

Sharma, C.B.; Mittal, R.; Tanner, W. Purification and properties of a glycoprotein adenosine 5'-monophosphatase from the plasma membrane fraction of Arachis hypogaea cotyledons (1986), Biochim. Biophys. Acta, 884, 567-577.
Organisms: Arachis hypogaea
Protein: peanut
Substrates and products: 5'-AMP + H2O -> adenosine + phosphate (highly specific, no hydrolysis of other nucleotides)
Inhibitors (-): ADP; NaF
KM: 1.08 mM for 5'-AMP
Specific activity: 700 µmol/min/mg
Localisation: plasma membrane
Source tissue: cotyledon
Post-translational modification: side-chain modification (42.7% carbohydrate, plasma membrane enzyme)
Subunits: x * 55000, plasma membrane enzyme, SDS-PAGE
Molecular weight: 55000 Da (x * 55000, plasma membrane enzyme, SDS-PAGE)
pH optimum: 5-6
Storage: -20°C, purified enzyme inactivated in 24 h, membrane-bound enzyme stable for 2 weeks

Singh, A.; Singh, R. Properties of 5'-nucleotidase from nodules of pigeonpea (Cajanus cajan) (1986), Phytochemistry, 25, 2267-2270.
Organisms: Cajanus cajan
Protein: pigeonpea, enzymes N-I and N-II
Substrates and products: 5'-AMP + H2O -> adenosine + phosphate; 5'-CMP + H2O -> cytidine + phosphate; 5'-GMP + H2O -> guanosine + phosphate; 5'-IMP + H2O -> inosine + phosphate; 5'-XMP + H2O -> xanthosine + phosphate
Inhibitors (-): adenosine (strong inhibition, enzymes N-I and N-II); Fe3+ (enzyme N-I and N-II); Inosine (strong inhibition, enzymes N-I and N-II)
KM: 0.12 mM for 5'-AMP (enzyme N-II); 0.18 mM for 5'-AMP (enzyme N-I); 0.18 mM for 5'-IMP (enzyme N-I); 0.2 mM for 5'-IMP (enzyme N-II); 0.4 mM for 5'-GMP (enzyme N-I, enzyme N-II); 0.4 mM for 5'-CMP (enzyme N-I, enzyme N-II); 0.77 mM for 5'-XMP (enzyme N-I); 0.99 mM for 5'-XMP (enzyme N-II)
Source tissue: nodule
Molecular weight: 52000 Da (enzyme N-I, gel filtration); 119000 Da (enzyme N-II, gel filtration)
pH optimum: 5.2-5.7 (enzymes N-I and N-II)
Storage: 4°C, 2 weeks stable
Purification: enzyme N-I and N-II

Tsushima, K. Properties of cytosol 5-nucleotidase and its role in purine nucleotide metabolism (1986), Adv. Enzyme Regul., 25, 181-200.
Organisms: Gallus gallus
Substrates and products: 5'-AMP + H2O -> adenosine + phosphate; 5'-CMP + H2O -> cytidine + phosphate; 5'-dGMP + H2O -> deoxyguanosine + phosphate (i.e. 2'-deoxyguanosine 5'-phosphate); 5'-GMP + H2O -> guanosine + phosphate; 5'-IMP + H2O -> inosine + phosphate; 5'-UMP + H2O -> uridine + phosphate
Metals and ions: Co2+ (activation); Mg2+ (activation); Mn2+ (slight activation); Ni2+ (slight activation)
Inhibitors (-): phosphate
KM: 0.31 mM for 5'-IMP; 0.53 mM for 5'-GMP; 1.4 mM for 5'-dGMP; 18 mM for 5'-AMP; 23 mM for 5'-UMP
Localisation: cytoplasm
Source tissue: liver
Subunits: tetramer (4 * 51000, SDS-PAGE)
Molecular weight: 51000 Da (4 * 51000, SDS-PAGE); 180000 Da (gel filtration); 205000 Da (sucrose density gradient centrifugation)
pH optimum: 6.5
Thermal stability: 50 °C (ATP protects against inactivation)
Stability: ATP protects against trypsin digestion

Yamamoto, H.; Tomioka, K.; Kawai, H.; Endo, K. Purification and properties of 5'-nucleotidase from cod muscle (1986), Agric. Biol. Chem., 50, 1123-1129.
Organisms: Gadus macrocephalus
Protein: cod
Substrates and products: 5'-AMP + H2O -> adenosine + phosphate (101% of the activity of 5'-IMP); 5'-CMP + H2O -> cytidine + phosphate (85% of the activity of 5'-IMP); 5'-dAMP + H2O -> deoxyadenosine + phosphate (i.e. 2'-deoxyadenosine 5'-phosphate); 5'-dAMP + H2O -> deoxyadenosine + phosphate (53% of the activity of 5'-IMP); 5'-GMP + H2O -> guanosine + phosphate (52% of the activity of 5'-IMP); 5'-IMP + H2O -> inosine + phosphate (equally reactive as 5'-AMP); 5'-UMP + H2O -> uridine + phosphate (120% of the activity of 5'-IMP)
Metals and ions: Mn2+ (activation)
Inhibitors (-): ADP; ATP; Cu2+; EDTA; Zn2+
KM: 0.0067 mM for 5'-AMP
Specific activity: 828 µmol/min/mg
Source tissue: muscle
Subunits: tetramer (4 * 67000, SDS-PAGE)
Molecular weight: 67000 Da (4 * 67000, SDS-PAGE); 270000 Da (gel filtration)
pH optimum: 7.6

Carter, S.G.; Tipton, C.L. Purification and characterization of a 5'-nucleotidase from Zea mays microsomes (1986), Phytochemistry, 25, 33-37.
Organisms: Zea mays
Substrates and products: 5'-AMP + H2O -> adenosine + phosphate; 5'-CMP + H2O -> cytidine + phosphate (116% of the activity with 5'-AMP); 5'-CMP + H2O -> cytidine + phosphate (46% of the activity with 5'-AMP); 5'-dIMP + H2O -> deoxyinosine + phosphate; 5'-GMP + H2O -> guanosine + phosphate (116% of the activity with 5'-AMP); 5'-UMP + H2O -> uridine + phosphate (71% of the activity with 5'-AMP); 5'-UMP + H2O -> uridine + phosphate (137% of the activity with 5'-AMP)
Inhibitors (-): 6-Chloropurine riboside; 6-gamma,gamma-dimethylallylaminopurine riboside; 6-mercaptopurine riboside; adenosine; adenosine 5'-sulfate; ATP; cAMP; kinstin riboside
KM: 0.0571 mM for 5'-GMP; 0.0577 mM for 5'-AMP; 0.0816 mM for 5'-IMP; 0.2 mM for 5'-UMP; 0.3333 mM for 5'-CMP
Specific activity: 0.73 µmol/min/mg
Localisation: microsome; plasma membrane
Source tissue: seedling
Post-translational modification: side-chain modification (40% carbohydrate)
Subunits: dimer (1 * 24500 + 1 * 25500, SDS-PAGE)
Molecular weight: 24500 Da (1 * 24500 + 1 * 25500, SDS-PAGE); 25500 Da (1 * 24500 + 1 * 25500, SDS-PAGE); 49000 Da (gel filtration)
pH optimum: no clear optimum
Storage: -20°C, several months

Madrid-Marina, V.; Fox, I.H. Human placental cytoplasmic 5'-nucleotidase. Kinetic properties and inhibition (1986), J. Biol. Chem., 261, 444-452.
Organisms: Homo sapiens
Substrates and products: 5'-AMP + H2O -> adenosine + phosphate; 5'-CMP + H2O -> cytidine + phosphate; 5'-dAMP + H2O -> deoxyadenosine + phosphate (i.e. 2'-deoxyadenosine 5'-phosphate); 5'-dCMP + H2O -> deoxycytidine + phosphate (i.e. 2'-deoxycytosine 5'-phosphate); 5'-dGMP + H2O -> deoxyguanosine + phosphate (i.e. 2'-deoxyguanosine 5'-phosphate); 5'-dIMP + H2O -> deoxyinosine + phosphate (i.e. 2'-deoxyinosine 5'-phosphate); 5'-dUMP + H2O -> deoxyuridine + phosphate (i.e. 2'-deoxyuridine 5'-phosphate); 5'-GMP + H2O -> guanosine + phosphate; 5'-IMP + H2O -> inosine + phosphate; 5'-UMP + H2O -> uridine + phosphate; 5'-XMP + H2O -> xanthosine + phosphate
Metals and ions: Mg2+ (activation)
Inhibitors (-): adenosine 5'-(alpha,beta-methylene)diphosphate; adenosine 5'-(alpha,beta-methylene)triphosphate; ADP; ATP; CDP; CTP; dADP; dATP; dCTP; dGDP; dGTP; dITP; dUTP; GDP; GTP; IDP; ITP; NAD+; NADH; NADP+; NADPH; TDP; TTP; UDP; UTP; XTP
KM: 0.002 mM for 5'-CMP; 0.014 mM for 5'-UMP; 0.017 mM for 5'-GMP; 0.017 mM for 5'-dUMP; 0.018 mM for 5'-AMP; 0.023 mM for 5'-dCMP; 0.03 mM for 5'-IMP; 0.035 mM for 5'-dAMP; 0.044 mM for 5'-dGMP; 0.057 mM for 5'-dIMP; 0.065 mM for 5'-XMP
Localisation: cytoplasm (two types of cytoplasmic enzymes: one type characterized by millimolar Km values, activation by ATP and ADP, regulation by phosphate. A second type characterized by micromolar Km values, inhibition by ATP, ADP and phosphate, the latter at high concentration)
Source tissue: placenta

Bengis-Garber, C. Membrane-bound 5'-nucleotidase in marine luminous bacteria: biochemical and immunological properties (1985), Can. J. Microbiol., 31, 543-548.
Organisms: Aliivibrio fischeri, Photobacterium leiognathi, Photobacterium phosphoreum, Vibrio alginolyticus, Vibrio harveyi, Vibrio cholerae serotype O1
Protein: biotype albensis [Vibrio cholerae serotype O1]
Substrates and products: 5'-AMP + H2O -> adenosine + phosphate [Aliivibrio fischeri, Photobacterium phosphoreum, Photobacterium leiognathi, Vibrio harveyi, Vibrio cholerae serotype O1, Vibrio alginolyticus]; ADP + 2 H2O -> adenosine + 2 phosphate [Aliivibrio fischeri, Photobacterium phosphoreum, Photobacterium leiognathi, Vibrio harveyi, Vibrio cholerae serotype O1, Vibrio alginolyticus]; ATP + 3 H2O -> adenosine + 3 phosphate [Aliivibrio fischeri, Photobacterium phosphoreum, Photobacterium leiognathi, Vibrio harveyi, Vibrio cholerae serotype O1, Vibrio alginolyticus]
Metals and ions: Mg2+ (activation) [Aliivibrio fischeri, Photobacterium phosphoreum, Photobacterium leiognathi, Vibrio harveyi, Vibrio cholerae serotype O1, Vibrio alginolyticus]
Inhibitors (-): EDTA [Aliivibrio fischeri, Photobacterium leiognathi, Photobacterium phosphoreum, Vibrio alginolyticus, Vibrio cholerae serotype O1, Vibrio harveyi]
Localisation: plasma membrane [Aliivibrio fischeri, Photobacterium phosphoreum, Photobacterium leiognathi, Vibrio harveyi, Vibrio cholerae serotype O1, Vibrio alginolyticus]

Camici, M.; Fini, C.; Ipata, P.L. Isolation and kinetic properties of 5'-nucleotidase from guinea-pig skeletal muscle (1985), Biochim. Biophys. Acta, 840, 6-12.
Organisms: Cavia porcellus
Substrates and products: 5'-AMP + H2O -> adenosine + phosphate; 5'-CMP + H2O -> cytidine + phosphate (125% of the activity with 5'-AMP); 5'-dAMP + H2O -> deoxyadenosine + phosphate (i.e. 2'-deoxyadenosine 5'-phosphate); 5'-dAMP + H2O -> deoxyadenosine + phosphate (22% of the activity with 5'-AMP); 5'-GMP + H2O -> guanosine + phosphate (117% of the activity with 5'-AMP); 5'-IMP + H2O -> inosine + phosphate (92% of the activity with 5'-AMP); 5'-UMP + H2O -> uridine + phosphate (117% of the activity with 5'-AMP)
Metals and ions: Mn2+ (activation)
Inhibitors (-): ADP; ATP; Ca2+; concanavalin A; EDTA; Mg2+
KM: 0.019 mM for 5'-AMP; 0.05 mM for 5'-dAMP; 0.059 mM for 5'-GMP; 0.1 mM for 5'-IMP; 0.11 mM for 5'-UMP; 0.36 mM for 5'-CMP
Specific activity: 40.4 µmol/min/mg
Localisation: plasma membrane
Source tissue: skeletal muscle
Subunits: x * 71000, SDS-PAGE
Molecular weight: 71000 Da (x * 71000, SDS-PAGE); 185000 Da (gel filtration)
pH optimum: 8-9
pH stability: 5-9
Thermal stability: 45 °C (15 min stable); 56 °C (15 min, 20% loss of activity)
Storage: -20°C

Onishi, H.; Kobayashi, T.; Kamekura, M. Purification and some properties of an extracellular halophilic 5'-nucleotidase from a moderate halophile, Micrococcus varians subsp. Halophilus (1984), FEMS Microbiol. Lett., 24, 303-306.
Organisms: Kocuria varians
Protein: subsp. halophilus
Substrates and products: 5'-AMP + H2O -> adenosine + phosphate; 5'-CMP + H2O -> cytidine + phosphate (56.2% of the activity with 5'-AMP); 5'-GMP + H2O -> guanosine + phosphate (53.6% of the activity with 5'-AMP); 5'-UMP + H2O -> uridine + phosphate (33.3% of the activity with 5'-AMP)
Metals and ions: KCl (2.5 M NaCl or KCl required); NaCl (2.5 M NaCl or KCl required)
Localisation: extracellular
pH optimum: 8
Temperature optimum: 35 °C
Storage: 5°C, 2.5 M (NH4)2SO4, 3 months, 50% loss of activity

Harb, J.; Meflah, K.; Duflos, Y.; Bernard, S. Purification and properties of bovine liver plasma membrane 5' nucleotidase (1983), Eur. J. Biochem., 137, 131-138.
Organisms: Bos taurus
Substrates and products: 5'-AMP + H2O -> adenosine + phosphate; 5'-CMP + H2O -> cytidine + phosphate; 5'-GMP + H2O -> guanosine + phosphate; 5'-IMP + H2O -> inosine + phosphate; 5'-UMP + H2O -> uridine + phosphate
Inhibitors (-): agglutinin (plasma membrane enzyme); Co2+ (plasma membrane enzyme); concanavalin A (plasma membrane enzyme); EDTA (plasma membrane enzyme); Mn2+ (plasma membrane enzyme); Ni2+ (plasma membrane enzyme); Zn2+ (plasma membrane enzyme)
KM: 0.0153 mM for 5'-AMP (enzyme purified from plasma membrane); 0.0416 mM for 5'-GMP (enzyme purified from plasma membrane); 0.0519 mM for 5'-IMP (enzyme purified from plasma membrane); 0.0631 mM for 5'-CMP (enzyme purified from plasma membrane); 0.0712 mM for 5'-GMP (plasma membrane-bound enzyme); 0.0745 mM for 5'-UMP (enzyme purified from plasma membrane); 0.0918 mM for 5'-UMP (plasma membrane-bound enzyme); 0.0987 mM for 5'-AMP (plasma membrane-bound enzyme); 0.111 mM for 5'-CMP (plasma membrane-bound enzyme); 0.116 mM for 5'-IMP (plasma membrane-bound enzyme)
Localisation: plasma membrane
Subunits: dimer (2 * 70000, liver plasma membrane, SDS-PAGE)
Molecular weight: 70000 Da (2 * 70000, liver plasma membrane, SDS-PAGE); 140000 Da (liver plasma membrane, SDS-PAGE after cross-linking with dimethylsuberimidate)
pH optimum: 7.5 (plasma membrane enzyme has has single pH-optimum)
Purification: liver plasma membrane

Lamers, J.M.J.; Heyliger, C.E.; Panagia, V.; Dhalla, N.S. Properties of 5-nucleotidase in rat heart sarcolemma (1983), Biochim. Biophys. Acta, 742, 568-575.
Organisms: Rattus norvegicus
Natural substrates and products: 5'-AMP + H2O -> ? (the enzyme is responsible for the production of adenosine in the cardiac tissue)
Substrates and products: 5'-AMP + H2O -> adenosine + phosphate
Inhibitors (-): ATP; concanavalin A
KM: 0.035 mM for 5'-AMP (fraction HL, sarcolemma); 0.13 mM for 5'-AMP (fraction S, sarcolemma)
Localisation: plasma membrane (the heart sarcolemmal membrane has two 5'-nucleotidase activities which are due to differences in the orientation. Two different catalytic sites are present at the intracellular and extracellular surface)
Source tissue: heart (sarcolemma)
pH optimum: 7-8
Thermal stability: 60 °C (25% of the activity stable)

Itoh, R. Studies on some molecular properties of cytosol 5'-nucleotidase from rat liver (1982), Biochim. Biophys. Acta, 716, 110-113.
Organisms: Rattus norvegicus
Substrates and products: 5'-IMP + H2O -> inosine + phosphate
Specific activity: 17 µmol/min/mg (substrate 5'-IMP, liver cytosol)
Localisation: cytoplasm
Source tissue: liver (cytosol)
Subunits: tetramer (4 * 50000-52000, liver cytosol, SDS-PAGE)
Molecular weight: 182000 Da (liver cytosol, absence of ATP, allosteric protein, binding of adenine nucleotides induces a more compact and stable conformation, calculation from Stokes radius and partial specific volume); 191000 Da (liver cytosol, SDS-PAGE after cross-linkage with dimethylsuberimidate); 197000 Da (liver cytosol, presence of 3 mM ATP, allosteric protein, binding of adenine nucleotides induces a more compact and stable conformation, calculation from Stokes radius and partial specific volume)
Purification: liver cytosol

Naito, Y.; Lowenstein, J.M. 5'-Nucleotidase from rat heart (1981), Biochemistry, 20, 5188-5194.
Organisms: Rattus norvegicus
Substrates and products: 1,N6-ethenoadenosine 5'-phosphate + H2O -> 1,N6-ethenoadenosine ribonucleoside + phosphate (45% of the activity with 5'-AMP, heart, membrane-bound enzyme); 3-beta-ribofuranosyladenine 5'-monophosphate + H2O -> 3-beta-ribofuranosyladenine + phosphate (24% of the activity with 5'-AMP, heart, membrane-bound enzyme); 5'-AMP + H2O -> adenosine + phosphate; 5'-CMP + H2O -> cytidine + phosphate (87% of the activity with 5'-AMP, heart, membrane-bound enzyme); 5'-dAMP + H2O -> deoxyadenosine + phosphate (i.e. 2'-deoxyadenosine 5'-phosphate); 5'-dAMP + H2O -> deoxyadenosine + phosphate (20% of the activity with 5'-AMP, heart, membrane-bound enzyme); 5'-dCMP + H2O -> deoxycytidine + phosphate (28% of the activity with 5'-AMP, heart, membrane-bound enzyme); 5'-dCMP + H2O -> deoxycytidine + phosphate (i.e. 2'-deoxycytosine 5'-phosphate); 5'-dTMP + H2O -> deoxythymidine + phosphate (i.e. 2'-deoxythymidine 5'-phosphate); 5'-dTMP + H2O -> deoxythymidine + phosphate (55% of the activity with 5'-AMP, heart, membrane-bound enzyme); 5'-GMP + H2O -> guanosine + phosphate (50% of the activity with 5'-AMP, heart, membrane-bound enzyme); 5'-IMP + H2O -> inosine + phosphate (55% of the activity with 5'-AMP, heart, membrane-bound enzyme); 5'-UMP + H2O -> uridine + phosphate (93% of the activity with 5'-AMP, heart, membrane-bound enzyme); 6-chloropurine ribonucleoside 5'-monophosphate + H2O -> 6-chloropurine ribonucleoside + phosphate (50% of the activity with 5'-AMP, heart, membrane-bound enzyme); adenosine 5'-O-thiophosphate + H2O -> ? (6% of the activity with 5'-AMP, heart, membrane-bound enzyme)
Metals and ions: Mg2+ (activation, membrane-bound enzyme)
Inhibitors (-): ADP
KM: 0.002 mM for adenosine 5'-O-thiophosphate; 0.0053 mM for 6-chloropurine ribonucleoside 5'-monophosphate; 0.0056 mM for 5'-AMP; 0.0064 mM for 5'-GMP; 0.0065 mM for 1,N6-ethenoadenosine 5'-phosphate; 0.007 mM for 3-beta-ribofuranosyladenine 5'-monophosphate; 0.008 mM for 5'-IMP; 0.014 mM for 5'-UMP; 0.014 mM for 5'-dTMP; 0.035 mM for 5'-CMP; 0.077 mM for 5'-dAMP
Localisation: plasma membrane
Source tissue: heart
Post-translational modification: side-chain modification (glycoprotein)
Subunits: dimer (2 * 74000, heart, membrane-bound, SDS-PAGE)
Molecular weight: 74000 Da (2 * 74000, heart, membrane-bound, SDS-PAGE); 147000 Da (heart, membrane-bound, SDS-PAGE after cross-linkage with dimethylsuberimidate)
Storage: 4°C, 50 mM Tris-HCl, pH 7.5, 50 mM sodium cholate, 1 M NaCl
Purification: heart, membrane-bound

Broad, D.F.; Smith, J.T. Escherichia coli 5'-nucleotidase: purification, properties and its release by osmotic shock (1981), J. Gen. Microbiol., 123, 241-247.
Organisms: Escherichia coli
Substrates and products: 5'-AMP + H2O -> adenosine + phosphate
Specific activity: 592.5 µmol/min/mg
Localisation: periplasm
Subunits: monomer (1 * 66000, SDS-PAGE)
Molecular weight: 48500 Da (gel filtration); 66000 Da (1 * 66000, SDS-PAGE)
pH optimum: 6.5 (cytoplasmic enzyme, substrate 5'-IMP)

Bengis-Garber, C.; Kushner, D.J. Purification and properties of 5'-nucleotidase from the membrane of Vibrio costicola, a moderately halophilic bacterium (1981), J. Bacteriol., 146, 24-32.
Organisms: Salinivibrio costicola
Substrates and products: 5'-AMP + H2O -> adenosine + phosphate (64% of the activity of ATP); 5'-GMP + H2O -> guanosine + phosphate (67% of the activity of ATP); 5'-TMP + H2O -> thymidine + phosphate (107% of the activity of ATP); 5'-UMP + H2O -> uridine + phosphate (83% of the activity of ATP); ADP + 2 H2O -> adenosine + 2 phosphate (114% of the activity of ATP); ADP + H2O -> adenosine + diphosphate; ATP + 3 H2O -> adenosine + 3 phosphate; CTP + H2O -> ? (30% of the activity with ATP); dATP + H2O -> ? (83% of the activity with ATP); GDP + H2O -> ? (135% of the activity with ATP); GTP + H2O -> ? (100% of the activity with ATP); ITP + H2O -> ? (108% of the activity with ATP); TTP + H2O -> ? (133% of the activity with ATP); UDP + H2O -> ? (150% of the activity with ATP); UTP + H2O -> ? (53% of the activity with ATP)
Metals and ions: KCl (activation); Mg2+ (activation); Mn2+ (activation); NaCl (activation)
Specific activity: 6 µmol/min/mg
Localisation: plasma membrane
Subunits: x * 70000, SDS-PAGE
Molecular weight: 70000 Da (x * 70000, SDS-PAGE)
pH optimum: 8.2
pH range: 7-9 (less than 50% of maximal activity above and below)

Itoh, R. Purification and some properties of cytosol 5'-nucleotidase from rat liver (1981), Biochim. Biophys. Acta, 657, 402-410.
Organisms: Rattus norvegicus
Substrates and products: 5'-AMP + H2O -> adenosine + phosphate; 5'-CMP + H2O -> cytidine + phosphate; 5'-dAMP + H2O -> deoxyadenosine + phosphate (i.e. 2'-deoxyadenosine 5'-phosphate); 5'-dGMP + H2O -> deoxyguanosine + phosphate (i.e. 2'-deoxyguanosine 5'-phosphate); 5'-dIMP + H2O -> deoxyinosine + phosphate (i.e. 2'-deoxyinosine 5'-phosphate); 5'-dTMP + H2O -> deoxythymidine + phosphate (i.e. 2'-deoxythymidine 5'-phosphate); 5'-GMP + H2O -> guanosine + phosphate; 5'-IMP + H2O -> inosine + phosphate; 5'-UMP + H2O -> uridine + phosphate; 5'-XMP + H2O -> xanthosine + phosphate
Metals and ions: Mg2+ (activation, cytosolic enzyme); NaCl (activation, cytosolic enzyme)
Inhibitors (-): Ca2+; Cd2+; Pb2+
KM: 0.2 mM for 5'-AMP; 0.7 mM for 5'-GMP; 0.7 mM for 5'-dIMP; 1.1 mM for 5'-dGMP; 2.9 mM for 5'-XMP; 6 mM for 5'-UMP; 14 mM for 5'-AMP; 17 mM for 5'-CMP; 22 mM for 5'-dTMP; 35 mM for 5'-dAMP
Specific activity: 21.5 µmol/min/mg
Localisation: cytoplasm
Purification: liver cytosol